Receptor-type tyrosine-protein phosphatase-like N (gene PTPRN, UniProt Q16849, HMDBP10095, locus 2q35-q36.1); also called ICA 512, Islet cell antigen 512, Islet cell autoantigen 3, PTP IA-2, R-PTP-N

Organism: Homo sapiens
Type: enzyme
Location: Membrane; Single-pass type I membrane protein
General function: Involved in phosphatase activity
Specific function: Implicated in neuroendocrine secretory processes. May be involved in processes specific for neurosecretory granules, such as their biogenesis, trafficking or regulated exocytosis or may have a general role in neuroendocrine functions. Seems to lack intrinsic enzyme activity. May play a role in the regulation of secretory granules via its interaction with SNTB2
Domains: Y_phosphatase (PF00102), Receptor_IA-2 (PF11548)

Associated metabolites:
Phosphate; Water

Gene Ontology:
Function: catalytic activity; hydrolase activity; hydrolase activity, acting on ester bonds; phosphoric ester hydrolase activity; phosphatase activity; phosphoprotein phosphatase activity; protein tyrosine phosphatase activity
Process: protein amino acid dephosphorylation; dephosphorylation; phosphate metabolic process; phosphorus metabolic process; cellular metabolic process; metabolic process

References:
PMID 15815621, PMID 11483505, PMID 8024693, PMID 8144912, PMID 8641276, PMID 18048354